Glycerophosphates
Rattus norvegicus, Comparative Toxicogenomics Database, MeSH D005994

Effects on cell and tissue processes:
- [triclocarban affects phospholipid biosynthetic process] which affects the abundance of Glycerophosphates, in Liver (PMID 31576746)
